A drug

Properties
  Formula: C5H5N5S
  Exact mass: 167.0266
  Mol weight: 167.19

Efficacy
  Antineoplastic, Antimetabolite

Targets
  HPRT1

Pathways of the targets
  Purine metabolism (hsa00230)

Class
  Antineoplastic
  DG02018  Antimetabolite
  DG01958  Nucleic acid derivative, antineoplastic

This drug is Tioguanine (INN).
KEGG drug D08603
Also called: Lanvis (TN)

Classification
  Anatomical Therapeutic Chemical (ATC) classification > L ANTINEOPLASTIC AND IMMUNOMODULATING AGENTS > L01 ANTINEOPLASTIC AGENTS > L01B ANTIMETABOLITES > L01BB Purine analogues > L01BB03 Tioguanine
  Drug groups > Antineoplastic > DG02018  Antimetabolite > DG01958  Nucleic acid derivative, antineoplastic > DG00684  Tioguanine
  Target-based classification of drugs > Enzymes > Transferases (EC2) > Pentosyltransferases > HPRT1

Comment
  Guanine analog
  Same as: C07648
  ATC code: L01BB03
  Chemical structure group: DG00684
  Product (DG00684): D06109<US>

Cross-references
  CAS: 154-42-7
  PubChem: 96025287
  ChEBI: 9555
  PDB-CCD: DX4[PDBj]
  LigandBox: D08603
  J-GLOBAL: J21.274A
